T-kinin
Type: peptide

Targets:
1. B1 receptor [BDKRB1] (agonist, full agonist; pKi 5.2; human; PMID 10422787)
2. B1 receptor [Bdkrb1] (agonist, full agonist; pKi 5.0-5.2; rat; PMID 10422787)